# ZCCHC8 mutation
KEGG variant 55596v1, Homo sapiens
Type: Loss of function
Gene: ZCCHC8  zinc finger CCHC-type containing 8

## Variations
- mutations; OmimVar: 616381

## Networks
- Telomere length regulation (nt06510)

## Diseases
- Pulmonary fibrosis and/or bone marrow failure, telomere-related (H02569)

## References
- Gable DL et al. ZCCHC8, the nuclear exosome targeting component, is mutated in familial pulmonary fibrosis and is required for telomerase RNA maturation. Genes Dev 33:1381-1396 (2019) PMID:31488579
